Pathway figure: A Schematic Model Describing How the WIND1-ESR1 Pathway Promotes Shoot Regeneration in Arabidopsis.Local wound stress induces WIND1 expression at wound sites
Paper: WIND1 Promotes Shoot Regeneration through Transcriptional Activation of ENHANCER OF SHOOT REGENERATION1 in Arabidopsis. Akira Iwase, et al. Plant Cell. 2017 Jan;29(1):54-69. PMC5304349, F9
Possible Homo sapiens genes, matched automatically to the figure's text: ESR1, ESR2, DNAJC22, ARRB1, SULT1A3

Caption: A Schematic Model Describing How the WIND1-ESR1 Pathway Promotes Shoot Regeneration in Arabidopsis.Local wound stress induces WIND1 expression at wound sites. WIND1 directly binds the ESR1 promoter and activates its expression. WIND1 also activates ESR1 indirectly through enhancing the B-type ARR-mediated cytokinin signaling. ESR1 expression is synergistically enhanced by exogenously supplied auxin and cytokinin to further boost shoot regeneration in vitro. ESR1 is required for the upregulation of key shoot regulators such as CUC1, RAP2.6L, ESR2, WUS, and STM to promote shoot regeneration.
